MNXR108152: R03408

Reaction: H(+) + 3beta-hydroxyandrost-5-en-17-one + O2 + NADPH = 3beta,16alpha-dihydroxy-androst-5-en-17-one + NADP(+) + H2O
Mass and charge balanced.
Compounds:
- H(+) (MNXM1; mnx:PROTON), H, charge 1, SMILES [H+]
- 3beta-hydroxyandrost-5-en-17-one (MNXM731293; chebi:28689), C19H28O2, charge 0, SMILES C[C@]12CC[C@H](O)CC1=CC[C@@H]1[C@@H]2CC[C@]2(C)C(=O)CC[C@@H]12
- O2 (MNXM735438; chebi:15379), O2, charge 0, SMILES O=O
- NADPH (MNXM738702; chebi:57783), C21H26N7O17P3, charge -4, SMILES NC(=O)C1=CN([C@@H]2O[C@H](COP(=O)([O-])OP(=O)([O-])OC[C@H]3O[C@@H](N4C=NC5=C4N=CN=C5N)[C@H](OP(=O)([O-])[O-])[C@@H]3O)[C@@H](O)[C@H]2O)C=CC1
- 3beta,16alpha-dihydroxy-androst-5-en-17-one (MNXM2595; chebi:27771), C19H28O3, charge 0, SMILES C[C@]12CC[C@H](O)CC1=CC[C@@H]1[C@@H]2CC[C@]2(C)C(=O)[C@H](O)C[C@@H]12
- NADP(+) (MNXM5; chebi:58349), C21H25N7O17P3, charge -3, SMILES NC(=O)C1=CC=C[N+]([C@@H]2O[C@H](COP(=O)([O-])OP(=O)([O-])OC[C@H]3O[C@@H](N4C=NC5=C4N=CN=C5N)[C@H](OP(=O)([O-])[O-])[C@@H]3O)[C@@H](O)[C@H]2O)=C1
- H2O (WATER; mnx:WATER), H2O, charge 0, SMILES [H]O[H]
EC numbers: 1.14.14.-; 1.14.14.1 (unspecific monooxygenase)

The same reaction in each source database:
- KEGG R03408: Dehydroepiandrosterone + H+ + Oxygen + NADPH <=> 16alpha-Hydroxydehydroepiandrosterone + NADP+ + H2O
- ModelSEED rxn02448 (R03408): NADPH + O2 + H+ + DHA = H2O + NADP + 16alpha-Hydroxydehydroepiandrosterone
